# Basal Cell Nevus Syndrome
Organism: Homo sapiens
Source: DisGeNet, disease

Members (5):
GLI2, PTCH1, PTCH2, PTH, SUFU